EC 2.5.1.85: all-trans-nonaprenyl-diphosphate synthase [geranylgeranyl-diphosphate specific]

Other names: nonaprenyl diphosphate synthase; solanesyl diphosphate synthase
Class: Transferases (EC 2.-.-.-) > Transferring alkyl or aryl groups, other than methyl groups (EC 2.5.-.-) > Transferring alkyl or aryl groups, other than methyl groups (EC 2.5.1.-)
Reaction catalysed:
- 5 isopentenyl diphosphate + (2E,6E,10E)-geranylgeranyl diphosphate = all-trans-nonaprenyl diphosphate + 5 diphosphate
Rhea reactions: 5 isopentenyl diphosphate + (2E,6E,10E)-geranylgeranyl diphosphate = all-trans-nonaprenyl diphosphate + 5 diphosphate (RHEA:27594)
Comments:
- Geranylgeranyl diphosphate is preferred over farnesyl diphosphate as allylic substrate.
- The plant Arabidopsis thaliana has two different enzymes that catalyze this reaction.
- SPS1 contributes to the biosynthesis of the ubiquinone side-chain while SPS2 supplies the precursor of the plastoquinone side-chains.
- Formerly EC 2.5.1.11.
Cofactors recorded on its proteins: Mg(2+) (4)
Pathways recorded on its proteins:
- Isoprenoid biosynthesis; farnesyl diphosphate biosynthesis; farnesyl diphosphate from geranyl diphosphate and isopentenyl diphosphate (1)
- Isoprenoid biosynthesis; geranylgeranyl diphosphate biosynthesis; geranylgeranyl diphosphate from farnesyl diphosphate and isopentenyl diphosphate (1)

Swiss-Prot proteins (4 in 2 organisms):
- Arabidopsis thaliana (Mouse-ear cress): SPS1 (Q8S948), SPS2 (Q76FS5), SPS3 (Q5HZ00)
- Mycobacterium tuberculosis (strain ATCC 25618 / H37Rv): grcC1 (O06428)
